EC 3.2.1.21: beta-glucosidase (BRENDA) (part 31 of 32)
Reaction: Hydrolysis of terminal, non-reducing beta-D-glucosyl residues with release of beta-D-glucose

Protein in Flavobacterium sp. M64: M64 [Sano 1975]
Natural substrates and products in Flavobacterium sp. M64: 3-O-beta-D-glucopyranosyl-D-glucopyranose + H2O -> beta-D-glucose + D-glucose (very low activity) [Sano 1975]; 3-O-beta-D-glucopyranosyl-D-glucopyranose + H2O -> beta-D-glucose + D-glucose (laminaribiose) [Sano 1975]; 6-O-beta-D-glucopyranosyl-D-glucose + H2O <=> beta-D-glucose + D-glucose (gentiobiose) [Sano 1975]; 6-O-beta-D-glucopyranosyl-D-glucose + H2O <=> beta-D-glucose + D-glucose (transglycosylation reaction) [Sano 1975]
Substrates and products in Flavobacterium sp. M64: 4-nitrophenyl beta-D-glucopyranoside + H2O -> 4-nitrophenol + D-glucopyranose [Sano 1975]

Protein in Thermoascus aurantiacus IMI216529: IMI216529 [Parry 2001]
Substrates and products in Thermoascus aurantiacus IMI216529: 4-methylumbelliferyl-beta-D-cellobiose + H2O -> 4-methylumbelliferyl-beta-D-glucopyranoside + beta-D-glucose [Parry 2001]; cellobiose + H2O -> 2 beta-D-glucose [Parry 2001]; gentiobiose + H2O -> 2 beta-D-glucose [Parry 2001]; salicin + H2O -> beta-D-glucose + ? [Parry 2001]; sophorose + H2O -> 2 beta-D-glucose [Parry 2001]

Protein in Thielaviopsis paradoxa CH32: studied in [Lucas 2000]
Substrates and products in Thielaviopsis paradoxa CH32: cellobiose + H2O -> 2 beta-D-glucose (89% of activity with p-nitrophenyl-beta-D-glucose) [Lucas 2000]; esculin + H2O -> beta-D-glucose + esculetin (87% of activity with p-nitrophenyl-beta-D-glucose) [Lucas 2000]; p-nitrophenyl-beta-D-cellobioside -> p-nitrophenyl-beta-D-glucopyranoside + beta-D-glucose (8% of activity with p-nitrophenyl-beta-D-glucose) [Lucas 2000]; p-nitrophenyl-beta-D-glucopyranoside + H2O -> p-nitrophenol + beta-D-glucose [Lucas 2000]; p-nitrophenyl-beta-D-glucosamine -> p-nitrophenyl-beta-D-glucopyranoside + beta-D-glucosamine (27% of activity with p-nitrophenyl-beta-D-glucose) [Lucas 2000]

Protein in Vanilla planifolia Andrews: Andrews [Odoux 2003]
Natural substrates and products in Vanilla planifolia Andrews: glucovanillin + H2O -> vanillin + beta-D-glucose [Odoux 2003]
Substrates and products in Vanilla planifolia Andrews: esculin + H2O -> beta-D-glucose + esculetin (92% of activity with p-nitrophenyl-beta-D-glucopyranoside) [Odoux 2003]; glucovanillin + H2O -> vanillin + beta-D-glucose (22% of activity with p-nitrophenyl-beta-D-glucopyranoside) [Odoux 2003]; p-nitrophenyl-beta-D-fucopyranoside + H2O -> p-nitrophenol + beta-D-fucose (215% of activity with p-nitrophenyl-beta-D-glucopyranoside) [Odoux 2003]; prunasin + H2O -> D-mandelonitrile + beta-D-glucose (300% of activity with p-nitrophenyl-beta-D-glucopyranoside) [Odoux 2003]

Protein in Pseudomonas sp. ZD-8: studied in [Yang 2004]
Substrates and products in Pseudomonas sp. ZD-8: apigenin-7-beta-D-glucopyranoside + H2O -> apigenin + beta-D-glucose [Yang 2004]; arbutin + H2O -> beta-D-glucose + 4-hydroxyphenol [Yang 2004]; daidzein 7-O-(6-O-malonyl-beta-D-glucoside) + H2O -> daidzein + 6-O-malonyl-beta-D-glucopyranose [Yang 2004]; daidzein-7-O-beta-D-glucopyranoside + H2O -> daidzein + beta-D-glucose [Yang 2004]; esculin + H2O -> beta-D-glucose + esculetin [Yang 2004]

Protein in Paenibacillus sp. HC1: bglA (Q2WGB4) (isolated from soil, gene bglA) [Harada 2005]
Natural substrates and products in Paenibacillus sp. HC1: rice bran hemicellulose + H2O -> ? (the enzyme is involved in degradation) [Harada 2005]
Substrates and products in Paenibacillus sp. HC1: 4-nitrophenyl beta-D-galactopyranoside + H2O -> 4-nitrophenol + beta-D-galactose [Harada 2005]; 4-nitrophenyl beta-D-glucopyranoside + H2O -> 4-nitrophenol + beta-D-glucose [Harada 2005]; substrate specificity, overview [Harada 2005]; rice bran hemicellulose + H2O -> ? (degradation) [Harada 2005]

Protein in Komagataella pastoris X-33: studied in [Turan 2005]
Substrates and products in Komagataella pastoris X-33: 2-nitrophenyl beta-D-glucopyranoside + H2O -> 2-nitrophenol + beta-D-glucose (131% of the activity with 4-nitrophenyl beta-D-glucopyranoside) [Turan 2005]; amygdalin + H2O -> ? (11.3% of the activity with 4-nitrophenyl beta-D-glucopyranoside) [Turan 2005]; no activity with arbutin [Turan 2005]; n-octyl-beta-D-glucopyranoside + H2O -> n-octanol + D-glucose (28% of the activity with 4-nitrophenyl beta-D-glucopyranoside) [Turan 2005]; prunasin + H2O -> D-mandelonitrile + beta-D-glucose (27% of the activity with 4-nitrophenyl beta-D-glucopyranoside) [Turan 2005]

Protein in Aspergillus oryzae GH3: family 3 enzyme [Langston 2006]
Substrates and products in Aspergillus oryzae GH3: 4-nitrophenyl beta-D-glucopyranoside + H2O -> 4-nitrophenol + beta-D-glucose [Langston 2006]; beta-gentiobiose + H2O -> 2 D-glucose [Langston 2006]; cellobiose + H2O -> 2 D-glucose [Langston 2006]; laminaribiose + H2O -> D-glucose [Langston 2006]; substrate specificity, overview [Langston 2006]

Protein in Volvariella volvacea V1-1: Q9C3Z9 [Li 2005b]
Substrates and products in Volvariella volvacea V1-1: 4-nitrophenyl alpha-D-xylopyranoside + H2O -> 4-nitrophenol + D-xylose [Li 2005b]; 4-nitrophenyl beta-D-cellobioside + H2O -> ? [Li 2005b]; 4-nitrophenyl beta-D-glucopyranoside + H2O -> 4-nitrophenol + beta-D-glucose [Li 2005b]; cellobiose + H2O -> beta-D-glucose + beta-D-glucose [Li 2005b]; no activity with oat spelt xylan, 4-nitrophenyl-alpha-D-arabinofuranoside, and 4-nitrophenyl-beta-D-xylanopyranoside [Li 2005b]

Protein in Rasamsonia emersonii CBS 814.70: Q8TGI8 (gene cel3a) [Murray 2004]
Substrates and products in Rasamsonia emersonii CBS 814.70: 4-nitrophenyl beta-D-glucopyranoside + H2O -> 4-nitrophenol + beta-D-glucose [Murray 2004]; cellobiose + H2O -> 2 D-glucose [Murray 2004]; cellooligosaccharides + H2O -> beta-D-glucose [Murray 2004]; substrate specificity, barley glucan and 4-nitrophenyl beta-cellobioside are poor substrates, no activity with lactose, carboxy methyl cellulose, xyloglucan, and lichenan, the enzyme is a specific beta-glucosidase and does not show beta-galactosidase activity, but it shows additional glucosyl transferase activity producing cellobiose from D-glucose and cellotetrose from cellobiose [Murray 2004]; salicin + H2O -> saligenin + D-glucose [Murray 2004]

Protein in Paecilomyces sp. (in: Eurotiomycetes) 229: studied in [Yan 2008]
Substrates and products in Paecilomyces sp. (in: Eurotiomycetes) 229: 4-nitrophenyl beta-D-glucopyranoside + H2O -> 4-nitrophenol + beta-D-glucose (best substrate) [Yan 2008]; cellobiose + H2O -> beta-D-glucose + alpha-D-glucose (low activity) [Yan 2008]; gentiobiose + H2O -> 2 beta-D-glucose [Yan 2008]; maltose is a poor substrate, no activity with ginsenoside Rg3, Rb2, and Rb3, and with 4-nitrophenyl-alpha-D-glucopyranoside and 4-nitrophenyl-beta-D-xylopyranoside [Yan 2008]; sophorose + H2O -> 2 beta-D-glucose (low activity) [Yan 2008]

Protein in Agrobacterium tumefaciens B3/73: gene cbg1 [Kim 2006]
Substrates and products in Agrobacterium tumefaciens B3/73: 4-nitrophenyl beta-D-fucopyranoside + H2O -> 4-nitrophenol + beta-D-fucose [Kim 2006]; 4-nitrophenyl beta-D-glucopyranoside + H2O -> 4-nitrophenol + beta-D-glucose [Kim 2006]; 4-nitrophenyl beta-D-xylopyranoside + H2O -> 4-nitrophenol + beta-D-xylose [Kim 2006]; 4-nitrophenyl-alpha-L-arabinopyranoside + H2O -> 4-nitrophenol + alpha-L-arabinose [Kim 2006]; substrate specificity of wild-type and chimeric mutant enzymes, overview [Kim 2006]

Protein in Thermotoga maritima MSB8 / DSM 3109 / ATCC 43589: gene bglb [Kim 2006]
Substrates and products in Thermotoga maritima MSB8 / DSM 3109 / ATCC 43589: 4-nitrophenyl beta-D-fucopyranoside + H2O -> 4-nitrophenol + beta-D-fucose [Kim 2006]; 4-nitrophenyl beta-D-glucopyranoside + H2O -> 4-nitrophenol + beta-D-glucose [Kim 2006]; 4-nitrophenyl beta-D-xylopyranoside + H2O -> 4-nitrophenol + beta-D-xylose [Kim 2006]; 4-nitrophenyl-alpha-L-arabinopyranoside + H2O -> 4-nitrophenol + alpha-L-arabinose [Kim 2006]; substrate specificity of wild-type and chimeric mutant enzymes, overview [Kim 2006]

Protein in Paecilomyces sp. 'thermophila' J18: studied in [Yang 2008]
Substrates and products in Paecilomyces sp. 'thermophila' J18: 4-nitrophenyl beta-D-glucopyranoside + H2O -> 4-nitrophenol + beta-D-glucose (best substrate) [Yang 2008]; cellobiose + H2O -> 2 beta-D-glucose [Yang 2008]; gentiobiose + H2O -> 2 beta-D-glucose [Yang 2008]; the extracellular enzyme exhibits a broad substrate specificity, shows also exoglucanase and transglycosylation activities, overview [Yang 2008]; sophorose + H2O -> 2 beta-D-glucose [Yang 2008]

Protein in Aspergillus oryzae FFCDL-100: studied in [Zhang 2007]
Natural substrates and products in Aspergillus oryzae FFCDL-100: piceid + H2O -> resveratrol + beta-D-glucose [Zhang 2007]
Substrates and products in Aspergillus oryzae FFCDL-100: 4-nitrophenyl beta-D-galactopyranoside + H2O -> 4-nitrophenol + beta-D-galactose (low activity) [Zhang 2007]; 4-nitrophenyl beta-D-glucopyranoside + H2O -> 4-nitrophenol + beta-D-glucose (low activity) [Zhang 2007]; 4-nitrophenyl beta-D-xylopyranoside + H2O -> 4-nitrophenol + beta-D-xylose (low activity) [Zhang 2007]; no activity with 4-nitrophenyl-alpha-L-arabinoside and 4-nitrophenyl-alpha-L-rhamnoside [Zhang 2007]

Protein in Talaromyces purpureogenus KJS506: C9E9M9 [Jeya 2010]
Substrates and products in Talaromyces purpureogenus KJS506: 4-nitrophenyl beta-D-galactopyranoside + H2O -> 4-nitrophenol + beta-D-galactopyranose (8.4% activity compared to 4-nitrophenyl-beta-D-glucopyranoside) [Jeya 2010]; 4-nitrophenyl beta-D-glucopyranoside + H2O -> 4-nitrophenol + D-glucopyranose (100% activity) [Jeya 2010]; Avicel + H2O -> beta-D-glucose + ? (0.9% activity compared to 4-nitrophenyl-beta-D-glucopyranoside) [Jeya 2010]; cellobiose + H2O -> 2 beta-D-glucose (49.4% activity compared to 4-nitrophenyl-beta-D-glucopyranoside) [Jeya 2010]; no activity towards 4-nitrophenyl-alpha-D-galactopyranoside, carboxymethylcellulose, and xylan (2% w/v) [Jeya 2010]

Protein in Termitomyces clypeatus MTCC 5091: studied in [Pal 2010]
Substrates and products in Termitomyces clypeatus MTCC 5091: 4-nitrophenyl beta-D-glucopyranoside + H2O -> 4-nitrophenol + D-glucopyranose (the enzyme had higher specific activity against 4-nitrophenyl beta-D-glucopyranoside than cellobiose) [Pal 2010]; cellobiose + H2O -> 2 beta-D-glucose [Pal 2010]; methyl beta-D-glucopyranoside + H2O -> ? [Pal 2010]; the purified enzyme shows substrate specificity only towards substrates with beta-1,4 linkages and displays no hydrolytic activity towards 2-nitrophenyl apha-D-galactopyranoside, methyl alpha-D-galactopyranoside, melibiose, carboxymethyl cellulose, and starch [Pal 2010]; salicin + H2O -> ? [Pal 2010]

Protein in Fusarium proliferatum ECU2042: studied in [Su 2009]
Substrates and products in Fusarium proliferatum ECU2042: 4-chlorophenyl beta-D-glucopyranoside + H2O -> ? (227% activity compared to ginsenoside Rg3) [Su 2009]; 4-hydroxybenzyl beta-D-glucopyranoside + H2O -> ? (551% activity compared to ginsenoside Rg3) [Su 2009]; 4-methoxybenzyl beta-D-glucopyranoside + H2O -> ? (73.2% activity compared to ginsenoside Rg3) [Su 2009]; 4-nitrophenyl beta-D-glucopyranoside + H2O -> 4-nitrophenol + D-glucopyranose (very low activity) [Su 2009]; the purified enzyme exhibits almost no activity towards cellobiose and 4-nitrophenyl-beta-D-galactopyranoside, the enzyme does not hydrolyze 4-bromophenyl beta-D-glucopyranoside and ginsenoside Rh2 after incubation at 50°C for 24 h [Su 2009]

Protein in Saccharolobus solfataricus P2: SSO3039 (Q97UH8) [Ferrara 2014]
Substrates and products in Saccharolobus solfataricus P2: 2-nitrophenyl beta-D-glucoside + H2O -> 2-nitrophenol + beta-D-glucose [Ferrara 2014]; 2-nitrophenyl cellobioside + H2O -> beta-D-glucose + ? [Ferrara 2014]; 4-methylumbelliferyl beta-D-glucopyranoside + H2O -> 4-methylumbelliferol + beta-D-glucose [Ferrara 2014]; 4-nitrophenyl beta-D-glucoside + H2O -> 4-nitrophenol + beta-D-glucose [Ferrara 2014]; cellobiose + H2O -> 2 beta-D-glucose [Ferrara 2014]

Protein in Aspergillus fischeri: studied in [Sorensen 2013]
Substrates and products in Aspergillus fischeri: 4-nitrophenyl beta-D-glucopyranoside + H2O -> 4-nitrophenol + D-glucopyranose [Sorensen 2013]; cellobiose + H2O -> 2 beta-D-glucose [Sorensen 2013]
KM in Aspergillus fischeri: 68 mM for 4-nitrophenyl beta-D-glucopyranoside (pH and temperature not specified in the publication) [Sorensen 2013]
pH optimum in Aspergillus fischeri: 6 [Sorensen 2013]
Temperature optimum in Aspergillus fischeri: 40 °C [Sorensen 2013]

Protein in Aspergillus saccharolyticus: studied in [Sorensen 2013]
Substrates and products in Aspergillus saccharolyticus: 4-nitrophenyl beta-D-glucopyranoside + H2O -> 4-nitrophenol + D-glucopyranose [Sorensen 2013]; cellobiose + H2O -> 2 beta-D-glucose [Sorensen 2013]
KM in Aspergillus saccharolyticus: 1.9 mM for 4-nitrophenyl beta-D-glucopyranoside (pH and temperature not specified in the publication) [Sorensen 2013]
pH optimum in Aspergillus saccharolyticus: 4.2 [Sorensen 2013]
Temperature optimum in Aspergillus saccharolyticus: 58 °C [Sorensen 2013]

Protein in Fusarium solani: studied in [Sorensen 2013]
Substrates and products in Fusarium solani: 4-nitrophenyl beta-D-glucopyranoside + H2O -> 4-nitrophenol + D-glucopyranose [Sorensen 2013]; cellobiose + H2O -> 2 beta-D-glucose [Sorensen 2013]
KM in Fusarium solani: 1 mM for 4-nitrophenyl beta-D-glucopyranoside (pH and temperature not specified in the publication) [Sorensen 2013]
pH optimum in Fusarium solani: 4.5 [Sorensen 2013]
Temperature optimum in Fusarium solani: 65 °C [Sorensen 2013]

Protein in Penicillium janczewskii: studied in [Singhania 2013]
Natural substrates and products in Penicillium janczewskii: cellulose + H2O -> ? [Singhania 2013]
Substrates and products in Penicillium janczewskii: 4-nitrophenyl beta-D-glucopyranoside + H2O -> 4-nitrophenol + D-glucopyranose [Singhania 2013]
Application in Penicillium janczewskii: industry (beta-glucosidase is a key enzyme involved in sugar-enzyme platform for fuel ethanol production from lignocellulosic biomass) [Singhania 2013]
Names used in Penicillium janczewskii: beta-D-glucoside glucohydrolase [Singhania 2013]; Bgl [Singhania 2013]

Protein in Schwanniomyces pseudopolymorphus: studied in [Singhania 2013]
Natural substrates and products in Schwanniomyces pseudopolymorphus: cellobiose + H2O -> 2 beta-D-glucose [Singhania 2013]
Inhibitors (-) in Schwanniomyces pseudopolymorphus: the enzyme is glucose-tolerant [Singhania 2013]
Application in Schwanniomyces pseudopolymorphus: industry (beta-glucosidase is a key enzyme involved in sugar-enzyme platform for fuel ethanol production from lignocellulosic biomass) [Singhania 2013]
Names used in Schwanniomyces pseudopolymorphus: beta-D-glucoside glucohydrolase [Singhania 2013]; Bgl [Singhania 2013]

Protein in Talaromyces pinophilus: studied in [Singhania 2013]
Natural substrates and products in Talaromyces pinophilus: cellulose + H2O -> ? [Singhania 2013]
Localisation in Talaromyces pinophilus: extracellular [Singhania 2013]
Application in Talaromyces pinophilus: industry (beta-glucosidase is a key enzyme involved in sugar-enzyme platform for fuel ethanol production from lignocellulosic biomass) [Singhania 2013]
Names used in Talaromyces pinophilus: beta-D-glucoside glucohydrolase [Singhania 2013]; Bgl [Singhania 2013]

Protein in Pholiota adiposa SKU0714: studied in [Jagtap 2013]
Natural substrates and products in Pholiota adiposa SKU0714: cellobiose + H2O -> 2 beta-D-glucose [Jagtap 2013]
Substrates and products in Pholiota adiposa SKU0714: 2-nitrophenyl beta-D-glucopyranoside + H2O -> 2-nitrophenol + beta-D-glucose [Jagtap 2013]; 4-nitrophenyl beta-D-glucopyranoside + H2O -> 4-nitrophenol + beta-D-glucose [Jagtap 2013]; cellotriose + H2O -> ? [Jagtap 2013]; no activity with caroxymethyl cellulose, xylan, Avicel, and laminarin, poor activity with 4-nitrophenyl-beta-D-galactopyranoside [Jagtap 2013]

Protein in Thermotoga petrophila RKU-1: Tpet_0952 (A5IL97) (gene bglA) [Haq 2012a]
Substrates and products in Thermotoga petrophila RKU-1: 4-nitrophenyl beta-D-cellobioside + H2O -> 4-nitrophenol + cellobiose [Haq 2012a]; 4-nitrophenyl beta-D-fucopyranoside + H2O -> 4-nitrophenol + beta-D-fucose [Haq 2012a]; 4-nitrophenyl beta-D-galactopyranoside + H2O -> 4-nitrophenol + beta-D-galactose [Haq 2012a]; 4-nitrophenyl beta-D-glucopyranoside + H2O -> 4-nitrophenol + beta-D-glucose [Haq 2012a]; cellobiose + H2O -> 2 beta-D-glucose [Haq 2012a]

Protein in Thermoascus aurantiacus IMI 216529: studied in [Beeumen 2001]
Substrates and products in Thermoascus aurantiacus IMI 216529: 2-nitrophenyl beta-D-glucoside + H2O -> 2-nitrophenol + D-glucose [Beeumen 2001]; 4-nitrophenyl beta-D-glucoside + H2O -> 4-nitrophenol + D-glucose [Beeumen 2001]; cellobiose + H2O -> 2 D-glucose [Beeumen 2001]; enzyme hydrolyses aryl and alkyl beta-D-glucosides and cello-oligosaccharides, and is specific for substrates with a beta-glycosidic linkage. The hydroxy groups at positions 2, 4 and 6 of a glucose residue at the non-reducing end of a disaccharide are essential for catalysis. Enzyme releases one glucose unit at a time from the non-reducing end of cello-oligosaccharides, and the rate of hydrolysis decreases with an increase in chain length. The enzyme catalyses the synthesis of methyl, ethyl and propyl beta-D-glucosides in the presence of methanol, ethanol and propan-2-ol respectively with either glucose or cellobiose, cellobiose is preferred [Beeumen 2001]; sophorose + H2O -> 2 D-glucose [Beeumen 2001]

Protein in Mycothermus thermophilus CBS 619.91: studied in [Zanoelo 2004]
Substrates and products in Mycothermus thermophilus CBS 619.91: 4-nitrophenyl alpha-L-arabinofuranoside + H2O -> 4-nitrophenol + alpha-L-arabinofuranose [Zanoelo 2004]; 4-nitrophenyl beta-D-galactopyranoside + H2O -> 4-nitrophenol + beta-D-galactopyranose [Zanoelo 2004]; 4-nitrophenyl beta-D-glucopyranoside + H2O -> 4-nitrophenol + D-glucose [Zanoelo 2004]; cellobiose + H2O -> 2 D-glucose [Zanoelo 2004]; lactose + H2O -> D-glucose + D-galactose [Zanoelo 2004]

Protein in Thermothelomyces thermophilus ATCC 42464: MYCTH_66804 (G2QDN2) [Karnaouri 2013]
Substrates and products in Thermothelomyces thermophilus ATCC 42464: 4-nitrophenyl beta-D-glucopyranoside + H2O -> 4-nitrophenol + D-glucose [Karnaouri 2013]; cellobiose + H2O -> 2 D-glucose [Karnaouri 2013]; laminarin + H2O -> laminarioligosaccharides + D-glucose [Karnaouri 2013]; lichenan + H2O -> ? [Karnaouri 2013]; enzyme hydrolyzes low molecular weight substrates and polysaccharides containing beta-glucosidic residues, and efficiently synthesizes methyl-D-glucoside in the presence of methanol due to its transglycosylation activity. It shows no detectable activity towards 4-nitrophenyl beta-D-galactopyranoside, 4-nitrophenyl alpha-D-glucopyranoside, carboxymethyl cellulose, wheat and birchwood xylans and avicel [Karnaouri 2013]

Protein in Coprinopsis cinerea ATCC MYA-4618: CC1G_08724 (A8NIX3) [Zhang 2016]
Substrates and products in Coprinopsis cinerea ATCC MYA-4618: 4-nitrophenyl beta-D-glucopyranoside + H2O -> 4-nitrophenol + D-glucopyranose [Zhang 2016]; cellobiose + H2O -> 2 D-glucose [Zhang 2016]; gentiobiose + H2O -> D-glucose [Zhang 2016]; laminaritriose + 2 H2O -> 3 D-glucose [Zhang 2016]; the enzyme does not degrade beta-glucans with modified ends, whereas it hydrolyzes various beta-glucans with free ends and related oligosaccharides with beta-1,3-, beta-1,4- or beta-1,6-linkages. It shows glycosyltransferase activity, preferably transfering 1 glucose residue from the donor oligosaccharides to the acceptor oligosaccharides, yielding laminario-(n1) oligosaccharides and laminario-(n+1) oligosaccharides [Zhang 2016]

Protein in Thermotoga petrophila DSM 13996: Tnap_0656 (D2C716) [Akram 2018]
Substrates and products in Thermotoga petrophila DSM 13996: 4-nitrophenyl beta-D-cellobioside + H2O -> 4-nitrophenol + cellobiose [Akram 2018]; 4-nitrophenyl beta-D-galactopyranoside + H2O -> 4-nitrophenol + D-galactopyranose [Akram 2018]; 4-nitrophenyl beta-D-glucopyranoside + H2O -> 4-nitrophenol + D-glucopyranose [Akram 2018]; 4-nitrophenyl beta-D-xylopyranoside + H2O -> 4-nitrophenol + D-xylopyranose [Akram 2018]; cellobiose + H2O -> 2 D-glucose [Akram 2018]

Protein in Neurospora crassa DSM 1257: gh3-4 (Q7S3R5) [Pei 2016]
Substrates and products in Neurospora crassa DSM 1257: 4-nitrophenyl beta-D-cellobioside + H2O -> 4-nitrophenol + cellobiose [Pei 2016]; 4-nitrophenyl beta-D-glucopyranoside + H2O -> 4-nitrophenol + D-glucose [Pei 2016]; cellobiose + H2O -> 2 D-glucose [Pei 2016]; cellotetraose + 3 H2O -> 4 D-glucose [Pei 2016]; cellotriose + 2 H2O -> 3 D-glucose [Pei 2016]

Protein in Jeotgalibacillus malaysiensis DSM 28777T: studied in [Liew 2018]
Substrates and products in Jeotgalibacillus malaysiensis DSM 28777T: 4-nitrophenyl beta-D-glucopyranoside + H2O -> 4-nitrophenol + beta-D-glucopyranose [Liew 2018]; cellobiose + H2O -> 2 beta-D-glucose (100% activity) [Liew 2018]; cellotetraose + H2O -> beta-D-glucose + ? (125% activity compared to cellobiose) [Liew 2018]; not active towards sucrose and maltose as well as polysaccharides such as Avicel, carboxymethyl cellulose, Sigmacell cellulose 101, alpha-cellulose and xylan [Liew 2018]; salicin + H2O -> beta-D-glucose + ? (118% activity compared to cellobiose) [Liew 2018]

Protein in Listeria innocua Clip11262 ATCC BAA-680: lin1840 (Q92AS9) [Nakajima 2016]
Substrates and products in Listeria innocua Clip11262 ATCC BAA-680: 4-nitrophenyl-beta-D-glucoside + H2O -> 4-nitrophenol + D-glucose [Nakajima 2016]; laminaribiose + H2O -> 2 D-glucose [Nakajima 2016]; laminaritriose + H2O -> laminaribiose + D-glucose [Nakajima 2016]; no substrates: cellobiose, gentiobiose [Nakajima 2016]; sophorose + H2O -> 2 D-glucose [Nakajima 2016]

Protein in Trifolium repens: white clover [Barrett 1995]
Natural substrates and products in Trifolium repens: cyanoglucosides + H2O -> HCN + beta-D-glucose (product: HCN acts as a deterrent to grazing animals) [Barrett 1995]
Subunits in Trifolium repens: octamer (composed of 8 identical subunits, (alpha/beta)-8-barrel-structural fold, crystal structure analysis) [Barrett 1995]
Names used in Trifolium repens: CBG [Barrett 1995]; cyanogenic beta-glucosidase [Barrett 1995]

Natural substrates and products in Trichoderma viride QM 9414: xylan + H2O -> beta-D-glucose + ? (moderately active) [Voragen 1988]
Substrates and products in Trichoderma viride QM 9414: 4-nitrophenyl beta-D-glucopyranoside + H2O -> 4-nitrophenol + D-glucopyranose [Voragen 1988]; 4-nitrophenyl beta-D-xylopyranoside + H2O -> 4-nitrophenol + beta-D-xylose (highly active) [Voragen 1988]; Avicel + H2O -> beta-D-glucose + ? (moderately active) [Voragen 1988]; carboxymethyl-cellulose + H2O -> beta-D-glucose + ? (low activity) [Voragen 1988]

Natural substrates and products in Aspergillus aculeatus NO. F-50: 4-O-beta-D-glucopyranosyl-D-glucose + H2O -> beta-D-glucose + D-glucose (cellobiose) [Murao 1988]; 4-O-beta-D-glucopyranosyl-D-glucose + H2O -> beta-D-glucose + D-glucose (low activity for beta-glucosidase 3) [Murao 1988]
Substrates and products in Aspergillus aculeatus NO. F-50: (2-hydroxymethylphenyl)-beta-D-glucopyranoside + H2O -> 2-hydroxymethylphenol + beta-D-glucose (salicin) [Murao 1988]; (2-hydroxymethylphenyl)-beta-D-glucopyranoside + H2O -> 2-hydroxymethylphenol + beta-D-glucose (lower activity for beta-glucosidase 3) [Murao 1988]; 4-nitrophenyl beta-D-glucopyranoside + H2O -> 4-nitrophenol + D-glucopyranose [Murao 1988]

Substrates and products in Paecilomyces sp. (in: Eurotiomycetes) 220 Bainier: 4-nitrophenyl beta-D-glucopyranoside + H2O -> 4-nitrophenol + beta-D-glucose (best substrate) [Yan 2008]; cellobiose + H2O -> beta-D-glucose + alpha-D-glucose (low activity) [Yan 2008]; gentiobiose + H2O -> 2 beta-D-glucose [Yan 2008]; maltose is a poor substrate, no activity with ginsenoside Rg3, Rb2, and Rb3, and with 4-nitrophenyl-alpha-D-glucopyranoside and 4-nitrophenyl-beta-D-xylopyranoside [Yan 2008]; sophorose + H2O -> 2 beta-D-glucose (low activity) [Yan 2008]

References:
[Barrett 1995] Barrett, T.; Suresh, C.G.; Tolley, S.P.; Dodson, E.J.; Hughes, M.A. The crystal structure of a cyanogenic beta-glucosidase from white clover, a familiy 1 glycosyl hydrolase (1995), Structure, 15, 951-960.
[Voragen 1988] Voragen, A.G.J.; Beldman, G.; Rombouts, F.M. Cellulases of a mutant strain of Trichoderma viride QM 9414 (1988), Methods Enzymol., 160, 243-251.
[Murao 1988] Murao, S.; Sakamoto, R.; Arai, M. Cellulases of Aspergillus aculeatus (1988), Methods Enzymol., 160, 274-299.
[Sano 1975] Sano, K.; Amemura, A.; Harada, T. Purification and properties of a beta-1,6-glucosidase from Flavobacterium (1975), Biochim. Biophys. Acta, 377, 410-420.
[Parry 2001] Parry, N.J.; Beever, D.E.; Owen, E.; Vandenberghe, I.; Van Beeumen, J.; Bhat, M.K. Biochemical characterization and mechanism of action of a thermostable beta-glucosidase purified from Thermoascus aurantiacus (2001), Biochem. J., 353, 117-127.
[Lucas 2000] Lucas, R.; Robles, A.; Alvarez de Cienfuegos, G.; Galvez, A. Beta-glucosidase from Chalara paradoxa CH32: purification and properties (2000), J. Agric. Food Chem., 48, 3698-3703.
[Odoux 2003] Odoux, E.; Chauwin, A.; Brillouet, J.M. Purification and characterization of vanilla bean (Vanilla planifolia Andrews) beta-D-glucosidase (2003), J. Agric. Food Chem., 51, 3168-3173.
[Yang 2004] Yang, L.; Ning, Z.S.; Shi, C.Z.; Chang, Z.Y.; Huan, L.Y. Purification and characterization of an isoflavone-conjugates-hydrolyzing beta-glucosidase from endophytic bacterium (2004), J. Agric. Food Chem., 52, 1940-1944.
[Harada 2005] Harada, K.M.; Tanaka, K.; Fukuda, Y.; Hashimoto, W.; Murata, K. Degradation of rice bran hemicellulose by Paenibacillus sp. strain HC1: gene cloning, characterization and function of beta-D-glucosidase as an enzyme involved in degradation (2005), Arch. Microbiol., 184, 215-224.
[Turan 2005] Turan, Y.; Zheng, M. Purification and characterization of an intracellular beta-glucosidase from the methylotrophic yeast Pichia pastoris (2005), Biochemistry (Moscow), 70, 1363-1368.
[Langston 2006] Langston, J.; Sheehy, N.; Xu, F. Substrate specificity of Aspergillus oryzae family 3 beta-glucosidase (2006), Biochim. Biophys. Acta, 1764, 972-978.
[Li 2005b] Li, X.; Pei, J.; Wu, G.; Shao, W. Expression, purification and characterization of a recombinant beta-glucosidase from Volvariella volvacea (2005), Biotechnol. Lett., 27, 1369-1373.
[Murray 2004] Murray, P.; Aro, N.; Collins, C.; Grassick, A.; Penttilae, M.; Saloheimo, M.; Tuohy, M. Expression in Trichoderma reesei and characterisation of a thermostable family 3 beta-glucosidase from the moderately thermophilic fungus Talaromyces emersonii (2004), Protein Expr. Purif., 38, 248-257.
[Yan 2008] Yan, Q.; Zhou, W.; Li, X.; Feng, M.; Zhou, P. Purification method improvement and characterization of a novel ginsenoside-hydrolyzing beta-glucosidase from Paecilomyces Bainier sp. 229 (2008), Biosci. Biotechnol. Biochem., 72, 352-359.
[Kim 2006] Kim, B.; Singh, S.P.; Hayashi, K. Characteristics of chimeric enzymes constructed between Thermotoga maritima and Agrobacterium tumefaciens beta-glucosidases: role of C-terminal domain in catalytic activity (2006), Enzyme Microb. Technol., 38, 952-959.
[Yang 2008] Yang, S.; Jiang, Z.; Yan, Q.; Zhu, H. Characterization of a thermostable extracellular beta-glucosidase with activities of exoglucanase and transglycosylation from Paecilomyces thermophila (2008), J. Agric. Food Chem., 56, 602-608.
[Zhang 2007] Zhang, C.; Li, D.; Yu, H.; Zhang, B.; Jin, F. Purification and characterization of piceid-beta-D-glucosidase from Aspergillus oryzae (2007), Process Biochem., 42, 83-88.
[Jeya 2010] Jeya, M.; Joo, A.R.; Lee, K.M.; Tiwari, M.K.; Lee, K.M.; Kim, S.H.; Lee, J.K. Characterization of beta-glucosidase from a strain of Penicillium purpurogenum KJS506 (2010), Appl. Microbiol. Biotechnol., 86, 1473-1484.
[Pal 2010] Pal, S.; Banik, S.P.; Ghorai, S.; Chowdhury, S.; Khowala, S. Purification and characterization of a thermostable intra-cellular beta-glucosidase with transglycosylation properties from filamentous fungus Termitomyces clypeatus (2010), Biores. Technol., 101, 2412-2420.
[Su 2009] Su, J.; Xu, J.; Yu, H.; He, Y.; Lu, W.; Lin, G. Properties of a novel beta-glucosidase from Fusarium proliferatum ECU2042 that converts ginsenoside Rg3 into Rh2 (2009), J. Mol. Catal. B, 57, 278-283.
[Ferrara 2014] Ferrara, M.C.; Cobucci-Ponzano, B.; Carpentieri, A.; Henrissat, B.; Rossi, M.; Amoresano, A.; Moracci, M. The identification and molecular characterization of the first archaeal bifunctional exo-beta-glucosidase/N-acetyl-beta-glucosaminidase demonstrate that family GH116 is made of three functionally distinct subfamilies (2014), Biochim. Biophys. Acta, 1840, 367-377.
[Sorensen 2013] Sorensen, A.; Luebeck, M.; Luebeck, P.S.; Ahring, B.K. Fungal beta-glucosidases: a bottleneck in industrial use of lignocellulosic materials (2013), Biomolecules, 3, 612-631.
[Singhania 2013] Singhania, R.R.; Patel, A.K.; Sukumaran, R.K.; Larroche, C.; Pandey, A. Role and significance of beta-glucosidases in the hydrolysis of cellulose for bioethanol production (2013), Biores. Technol., 127, 500-507.
[Jagtap 2013] Jagtap, S.; Dhiman, S.; Kim, T.; Li, J.; Chan Kang, Y.; Lee, J. Characterization of a beta-1,4-glucosidase from a newly isolated strain of Pholiota adiposa and its application to the hydrolysis of biomass (2013), Biomass Bioenergy, 54, 181-190.
[Haq 2012a] Haq, I.U.; Khan, M.A.; Muneer, B.; Hussain, Z.; Afzal, S.; Majeed, S.; Rashid, N.; Javed, M.M.; Ahmad, I. Cloning, characterization and molecular docking of a highly thermostable beta-1,4-glucosidase from Thermotoga petrophila (2012), Biotechnol. Lett., 34, 1703-1709.
[Beeumen 2001] Beeumen, J.; Bhat, M.K. Biochemical characterization and mechanism of action of a thermostable beta-glucosidase purified from Thermoascus aurantiacus (2001), Biochem. J., 353, 117-127 .
[Zanoelo 2004] Zanoelo, F.F.; Polizeli, M.d.e. .L.; Terenzi, H.F.; Jorge, J.A. Beta-glucosidase activity from the thermophilic fungus Scytalidium thermophilum is stimulated by glucose and xylose (2004), FEMS Microbiol. Lett., 240, 137-143 .
[Karnaouri 2013] Karnaouri, A.; Topakas, E.; Paschos, T.; Taouki, I.; Christakopoulos, P. Cloning, expression and characterization of an ethanol tolerant GH3 beta-glucosidase from Myceliophthora thermophila (2013), PeerJ, 1, e46 .
[Zhang 2016] Zhang, W.; Kang, L.; Yang, M.; Zhou, Y.; Wang, J.; Liu, Z.; Yuan, S. Purification, characterization and function analysis of an extracellular beta-glucosidase from elongating stipe cell walls in Coprinopsis cinerea (2016), FEMS Microbiol. Lett., 363, fnw078 .
[Akram 2018] Akram, F.; Haq, I.; Mukhtar, H. Gene cloning, characterization and thermodynamic analysis of a novel multidomain hyperthermophilic GH family 3 beta-glucosidase (TnBglB) from Thermotoga naphthophila RKU-10T (2018), Process Biochem., 66, 70-81 .
[Pei 2016] Pei, X.; Zhao, J.; Cai, P.; Sun, W.; Ren, J.; Wu, Q.; Zhang, S.; Tian, C. Heterologous expression of a GH3 beta-glucosidase from Neurospora crassa in Pichia pastoris with high purity and its application in the hydrolysis of soybean isoflavone glycosides (2016), Protein Expr. Purif., 119, 75-84 .
[Liew 2018] Liew, K.J.; Lim, L.; Woo, H.Y.; Chan, K.G.; Shamsir, M.S.; Goh, K.M. Purification and characterization of a novel GH1 beta-glucosidase from Jeotgalibacillus malaysiensis (2018), Int. J. Biol. Macromol., 115, 1094-1102 .
[Nakajima 2016] Nakajima, M.; Yoshida, R.; Miyanaga, A.; Abe, K.; Takahashi, Y.; Sugimoto, N.; Toyoizumi, H.; Nakai, H.; Kitaoka, M.; Taguchi, H. Functional and structural analysis of a beta-glucosidase involved in beta-1,2-glucan metabolism in Listeria innocua (2016), PLoS ONE, 11, e0148870 .